Organism: Lactococcus lactis subsp. cremoris (strain MG1363)

Sub-pathway: 1,4-dihydroxy-2-naphthoate from chorismate
Step 2 of 7: 2-succinyl-5-enolpyruvyl-6-hydroxy-3-cyclohexene-1-carboxylate synthase, gene menD (llmg_1829), UniProt A2RM73, EC 2.2.1.9
  isochorismate + 2-oxoglutarate + H(+) = 5-enolpyruvoyl-6-hydroxy-2-succinyl-cyclohex-3-ene-1-carboxylate + CO2 [RHEA:25593]
  Cofactors: Mg(2+), Mn(2+), thiamine diphosphate
  Evidence for the pathway: by sequence model

Pathway: 1,4-dihydroxy-2-naphthoate biosynthesis (quinol/quinone metabolism) in Lactococcus lactis subsp. cremoris (strain MG1363).
